A drug

Properties
  Formula: C19H26O2
  Exact mass: 286.1933
  Mol weight: 286.41

Efficacy
  Prohormone

The drug described above: Androstenedione (JAN)
KEGG drug D00051

Comment
  Same as: C00280

Cross-references
  CAS: 63-05-8
  PubChem: 7847119
  PDB-CCD: ASD[PDBj]
  LigandBox: D00051
  NIKKAJI: J38.388K
